Phenylalanine metabolism in Escherichia coli DH5[alpha]
Subsystem of iEC1368_DH5a, a genome-scale metabolic model of Escherichia coli DH5[alpha]. It holds 1 reaction and 5 genes.
The model file names no subsystems; reactions are grouped by the subsystem or pathway that their identifiers have in BiGG, VMH, KEGG or MetaCyc, so a group may be only a fragment of its pathway.

1. Phenylacetyl-CoA oxygenase/reductase
   Hydrogen + O2 + Phenylacetyl-CoA => 1,2-Dihydroxy-1,2-dihydrophenylacetyl-CoA  (cytosol)
   Genes: (PaaA [locus_3992] and PaaB [locus_3991] and PaaC [locus_3990] and PaaD [locus_3989] and PaaE [locus_3988]) or (PaaA [locus_3992] and PaaB [locus_3991] and PaaC [locus_3990] and PaaD [locus_3989])

Genes: PaaA, PaaB, PaaC, PaaD, PaaE